Organism: Homo sapiens
Source: CORUM
Cell line: HEK293T cells
Purification: bioluminescence resonance energy transfer; coimmunoprecipitation
Reference: PMID 34439793

Subunits (2):
- HRH4 (histamine receptor H4): Histamine H4 receptor
- TSPAN4 (tetraspanin 4): Tetraspanin-4

Complex: HRH4-TSPAN4 complex
Histamine stimulation reduced the interaction between H4R (HRH4) and TSPAN4, but TSPAN4 did not affect H4R-mediated G protein signaling (PMID: 34439793).
Functions: G protein-coupled receptor signaling pathway; cellular response to histamine
